3-(4-Sulfophenyl)butyrate degradation pathway (EAWAG Biocatalysis/Biodegradation Database)

3-(4-Sulfophenyl)butyrate Pathway Map
Linear alkylbenzenesulfonate (LAS) is a major synthetic surfactant, which is commonly used in laundry detergents. The degradation of LAS is important because it is a source of carbon in our environment, and worldwide over 2 million tons of LAS is produced (Schleheck et al., 2010). Commercially, LAS contains a mixture of about twenty different congeners, which are degraded into compounds such as sulfophenylcarboxylates (SPCs) (Schleheck et al., 2004).
3-(4-Sulfophenyl)butyrate is degraded by Comamonas testosteroni KF-1 to 4-sulfoacetophenone and 4-sulfophenol. The initial steps in 3-(4-sulfophenyl)butyrate degradation are analogous to beta-oxidation, with the formation of a CoA ester, dehydrogenation, hydration, and oxidation (Schleheck et al., 2010). The hydrolysis of the ester to acetate and 4-sulfophenol is followed by monoxygenation to 4-sulfocatechol. Ortho ring cleavage, desulfonation, and sulfite oxidation lead to intermediary metabolites.
Organisms known to start this pathway: Comamonas testosteroni KF-1.

Reactions in order from the starting compound:
1. 3-(4-sulfophenyl)butyrate-CoA synthetase (EC 6.2.1.-): 3-(4-Sulfophenyl)butyrate (CC(CC([O-])=O)c1ccc(cc1)S([O-])(=O)=O) + CoA-SH + ATP => 3-(4-Sulfophenyl)butyrate-CoA (CC(CC(=O)SCCNC(=O)CCNC(=O)[C@H](O)C(C)(C)COP(O)(=O)OP(O)(=O)OC[C@H]1O[C@H]([C@H](O)[C@@H]1OP(O)(O)=O)n1cnc2c(N)ncnc12)c1ccc(cc1)S([O-])(=O)=O) + AMP + PPi; reference: Schleheck D, von Netzer F, Fleischmann T, Rentsch D, Huhn T, Cook AM, Kohler HP. Appl Environ Microbiol (2010) 76(1): 196-202.
2. 3-(4-sulfophenyl)butyrate-CoA dehydrogenase (EC 1.3.-.-): 3-(4-Sulfophenyl)butyrate-CoA (CC(CC(=O)SCCNC(=O)CCNC(=O)[C@H](O)C(C)(C)COP(O)(=O)OP(O)(=O)OC[C@H]1O[C@H]([C@H](O)[C@@H]1OP(O)(O)=O)n1cnc2c(N)ncnc12)c1ccc(cc1)S([O-])(=O)=O) + NAD+ => 3-(4-Sulfophenyl)butyrate enoyl-CoA (C\C(=C\C(=O)SCCNC(=O)CCNC(=O)C(O)C(C)(C)COP([O-])(=O)OP([O-])(=O)OCC1OC(C(O)C1OP([O-])([O-])=O)n1cnc2c(N)ncnc12)c1ccc(cc1)S([O-])(=O)=O) + NADH + H+; rule bt0341: 2-Methyl or 2,3-unsubstituted-alkyl-CoA derivative to 2,3-Didehydroalkyl-CoA derivative; reference: Schleheck D, von Netzer F, Fleischmann T, Rentsch D, Huhn T, Cook AM, Kohler HP. Appl Environ Microbiol (2010) 76(1): 196-202.
3. enoyl-CoA hydratase (EC 4.2.1.17): 3-(4-Sulfophenyl)butyrate enoyl-CoA (C\C(=C\C(=O)SCCNC(=O)CCNC(=O)C(O)C(C)(C)COP([O-])(=O)OP([O-])(=O)OCC1OC(C(O)C1OP([O-])([O-])=O)n1cnc2c(N)ncnc12)c1ccc(cc1)S([O-])(=O)=O) + H2O => 3-Hydroxy-3-(4-sulfophenyl)butyryl-CoA (CC(C)(COP([O-])(=O)OP([O-])(=O)OCC1OC(C(O)C1OP([O-])([O-])=O)n1cnc2c(N)ncnc12)C(O)C(=O)NCCC(=O)NCCSC(=O)CC(C)(O)c1ccc(cc1)S([O-])(=O)=O); rule bt0021: 1-Oxo 2- or 3-ene derivative to 1-Oxo-3-hydroxy derivative; reference: Schleheck D, von Netzer F, Fleischmann T, Rentsch D, Huhn T, Cook AM, Kohler HP. Appl Environ Microbiol (2010) 76(1): 196-202.
4. 3-hydroxy-3-(4-sulfophenyl)-butyryl-CoA lyase (EC 4.1.3.-): 3-Hydroxy-3-(4-sulfophenyl)butyryl-CoA (CC(C)(COP([O-])(=O)OP([O-])(=O)OCC1OC(C(O)C1OP([O-])([O-])=O)n1cnc2c(N)ncnc12)C(O)C(=O)NCCC(=O)NCCSC(=O)CC(C)(O)c1ccc(cc1)S([O-])(=O)=O) => 4-Sulfoacetophenone (CC(=O)c1ccc(cc1)S([O-])(=O)=O) + Acetyl-CoA; rule bt0427: 3-Hydroxy-3-alkylcarboxylate to Acetate + Ketone; reference: Schleheck D, von Netzer F, Fleischmann T, Rentsch D, Huhn T, Cook AM, Kohler HP. Appl Environ Microbiol (2010) 76(1): 196-202.
5. 4-sulfoacetophenone monooxygenase (EC 1.14.13.-): 4-Sulfoacetophenone (CC(=O)c1ccc(cc1)S([O-])(=O)=O) + NADPH + H+ + O2 => 4-Sulfophenol acetate (CC(=O)Oc1ccc(cc1)S([O-])(=O)=O) + NADP+ + H2O; rule bt0423: Acetophenone derivative to Acetylphenol derivative; reference: Schleheck D, Knepper TP, Eichhorn P, Cook AM. Appl Environ Microbiol (2007) 73(15): 4725-32.
6. 4-sulfophenol acetate esterase (EC 3.1.1.-): 4-Sulfophenol acetate (CC(=O)Oc1ccc(cc1)S([O-])(=O)=O) + H2O => 4-Sulfophenol (Oc1ccc(cc1)S([O-])(=O)=O) + Acetate; rule bt0024: Ester to Alcohol + Carboxylate; reference: Schleheck D, von Netzer F, Fleischmann T, Rentsch D, Huhn T, Cook AM, Kohler HP. Appl Environ Microbiol (2010) 76(1): 196-202.

Text map:
         3-(4-Sulfophenyl)butyrate
        Comamonas testosteroni KF-1
                     |
                     |
                     | 3-(4-sulfophenyl)butyrate-CoA
                     | synthetase
                     |
                     v
       3-(4-Sulfophenyl)butyrate-CoA
                     |
                     |
                     | 3-(4-sulfophenyl)butyrate-CoA
                     | dehydrogenase
                     |
                     v
    3-(4-Sulfophenyl)butyrate enoyl-CoA
                     |
                     |
                     | 3-(4-sulfophenyl)butyrate
                     | enoyl-CoA hydratase
                     |
                     v
   3-Hydoxy-3-(4-sulfophenyl)butyryl-CoA
                     |
                     |
                     | 3-hydoxy-3-(4-sulfophenyl)-
                     | butyryl-CoA lyase
                     |
                     v
            4-Sulfoacetophenone
                     |
                     |
                     | 4-sulfoacetophenone
                     | monooxygenase
                     |
                     v
           4-Sulfophenol acetate
                     |
                     |
                     | 4-sulfophenolacetate
                     | esterase
                     |
                     v
               4-Sulfophenol
                     |
                     |
                     |
                     v
                   to the
               Asulam Pathway